A relay model for the neuronal control of SSD in Drosophila
Sex-lethal in neurons controls female body growth in Drosophila. Annick Sawala, et al. Fly (Austin). 2018;12(2):133-141. PMC6150620, F2

A relay model for the neuronal control of SSD in Drosophila. In both larval and imaginal tissues, Sxl acts cell-autonomously via Tra to increase female growth. Additionally, neuronal Sxl activity in the larval brain remotely increases the growth of larval tissues in females, in a pathway that is largely independent of Tra and of insulin signalling via IPC-secreted Ilps, which promotes growth in a non-sex specific manner. Although imaginal tissue growth at larval stages is unaffected by neuronal Sxl, the increased female size of larval tissues provides a larger store of pupal resources (nutrients and/or signalling molecules) to promote/maintain increased female growth of imaginal tissues during non-feeding pupal stages. This model summarises the results from our study and does not yet incorporate results from other studies [,] reporting effects of Myc or fat body Tra on systemic growth.

Candidate Homo sapiens genes, from OCR of the figure and alias matching: IRF6, SLC27A4, ISYNA1, TRA, THRA, TRAC
